Reaction: all-trans-Nonaprenyl diphosphate + 4-Hydroxybenzoate <-> Diphosphate + Nonaprenyl-4-hydroxybenzoate (SABIO-RK)
Pathways: Biosynthesis of secondary metabolites; Ubiquinone and other terpenoid-quinone biosynthesis
KEGG Reaction: R07273